Automatic matches of the figure's words to Homo sapiens gene names (unchecked): PGM3, PGM2

Caption: Interaction network diagram of flowering regulatory proteins in the sugar pathway. The darkness of the lines is proportional to the combined_score (between 0 and 1, where the higher the value, the greater the reliability of the predicted interaction between the two proteins). The node size increases with the number of interacting proteins. Red circles are proteins that are members of the A. pumila sugar pathway; green circles are interacting with A. thaliana proteins.
Paper: Comparative Analysis on the Evolution of Flowering Genes in Sugar Pathway in Brassicaceae. Yingjie Zhang, et al. Genes (Basel). 2022 Oct;13(10):1749. PMC9602146, F6
Pathway figure: Comparative Analysis on the Evolution of Flowering Genes in Sugar Pathway in Brassicaceae
